Equation: L-threonine + NAD(+) = (2S)-2-amino-3-oxobutanoate + NADH + H(+)
Left side:
- L-threonine [L-threonine zwitterion]: CHEBI:57926; formula C4H9NO3, charge 0; SMILES C[C@@H](O)[C@H]([NH3+])C(=O)[O-]
- NAD(+) [NAD(1−)]: CHEBI:57540; formula C21H26N7O14P2, charge -1; SMILES NC(=O)c1ccc[n+]([C@@H]2O[C@H](COP(=O)([O-])OP(=O)([O-])OC[C@H]3O[C@@H](n4cnc5c(N)ncnc54)[C@H](O)[C@@H]3O)[C@@H](O)[C@H]2O)c1
Right side:
- (2S)-2-amino-3-oxobutanoate [L-2-amino-3-oxobutanoic acid zwitterion]: CHEBI:78948; formula C4H7NO3, charge 0; SMILES CC(=O)[C@H]([NH3+])C(=O)[O-]
- NADH [NADH(2−)]: CHEBI:57945; formula C21H27N7O14P2, charge -2; SMILES NC(=O)C1=CN([C@@H]2O[C@H](COP(=O)([O-])OP(=O)([O-])OC[C@H]3O[C@@H](n4cnc5c(N)ncnc54)[C@H](O)[C@@H]3O)[C@@H](O)[C@H]2O)C=CC1
- H(+) [hydron]: CHEBI:15378; formula H, charge 1; SMILES [H+]
Reaction SMILES (left to right): C[C@@H](O)[C@H]([NH3+])C(=O)[O-].NC(=O)C1=CC=C[N+]([C@@H]2O[C@H](COP(=O)([O-])OP(=O)([O-])OC[C@H]3O[C@@H](N4C=NC5=C4N=CN=C5N)[C@H](O)[C@@H]3O)[C@@H](O)[C@H]2O)=C1>>CC(=O)[C@H]([NH3+])C(=O)[O-].NC(=O)C1=CN([C@@H]2O[C@H](COP(=O)([O-])OP(=O)([O-])OC[C@H]3O[C@@H](N4C=NC5=C4N=CN=C5N)[C@H](O)[C@@H]3O)[C@@H](O)[C@H]2O)C=CC1.[H+]
Status: approved, chemically balanced.

Enzymes curated in Swiss-Prot (188 proteins, 187 organisms):
- Escherichia coli (strain K12): tdh (P07913; experimental; PMID:6780553); yiaY (P37686; experimental; PMID:24651643)
- Mus musculus (Mouse): Tdh (Q8K3F7; experimental; PMID:26492815)
- Pyrococcus furiosus (strain ATCC 43587 / DSM 3638 / JCM 8422 / Vc1): tdh (Q8U259; experimental; PMID:16817900)
- Pyrococcus horikoshii (strain ATCC 700860 / DSM 12428 / JCM 9974 / NBRC 100139 / OT-3): tdh (O58389; experimental; PMID:15902509, PMID:16233775)
- Sus scrofa (Pig): TDH (Q8MIR0; experimental; PMID:7827500)
- Thermococcus kodakarensis (strain ATCC BAA-918 / JCM 12380 / KOD1) (Pyrococcus kodakaraensis (strain KOD1)): tdh (Q5JI69; experimental; PMID:19307254)
- Aeromonas hydrophila subsp. hydrophila (strain ATCC 7966 / DSM 30187 / BCRC 13018 / CCUG 14551 / JCM 1027 / KCTC 2358 / NCIMB 9240 / NCTC 8049): tdh (A0KQV6; by sequence model)
- Aeromonas salmonicida (strain A449): tdh (A4SHB7; by sequence model)
- Aliivibrio fischeri (strain ATCC 700601 / ES114) (Vibrio fischeri): tdh (Q5E0F9; by sequence model)
- Aliivibrio fischeri (strain MJ11) (Vibrio fischeri): tdh (B5ETJ6; by sequence model)
- Aliivibrio salmonicida (strain LFI1238) (Vibrio salmonicida (strain LFI1238)): tdh (B6ESA4; by sequence model)
- Alteromonas mediterranea (strain DSM 17117 / CIP 110805 / LMG 28347 / Deep ecotype): tdh (B4S298; by sequence model)
- Anaeromyxobacter dehalogenans (strain 2CP-C): tdh (Q2IJN4; by sequence model)
- Anaeromyxobacter dehalogenans (strain ATCC BAA-258 / DSM 21875 / 2CP-1): tdh (B8J714; by sequence model)
- Anaeromyxobacter sp. (strain Fw109-5): tdh (A7HEI5; by sequence model)
- Anaeromyxobacter sp. (strain K): tdh (B4UMJ1; by sequence model)
- Bacillus licheniformis (strain ATCC 14580 / DSM 13 / JCM 2505 / CCUG 7422 / NBRC 12200 / NCIMB 9375 / NCTC 10341 / NRRL NRS-1264 / Gibson 46): tdh (Q65JE7; by sequence model)
- Bacillus subtilis (strain 168): tdh (O31776; by sequence model)
- Bacillus velezensis (strain DSM 23117 / BGSC 10A6 / LMG 26770 / FZB42) (Bacillus amyloliquefaciens subsp. plantarum): tdh (A7Z4X0; by sequence model)
- Bos taurus (Bovine): TDH (Q2KIR8; by similarity)
- Burkholderia ambifaria (strain ATCC BAA-244 / DSM 16087 / CCUG 44356 / LMG 19182 / AMMD) (Burkholderia cepacia (strain AMMD)): tdh (Q0B5Q1; by sequence model)
- Burkholderia ambifaria (strain MC40-6): tdh (B1YXP0; by sequence model)
- Burkholderia cenocepacia (strain ATCC BAA-245 / DSM 16553 / LMG 16656 / NCTC 13227 / J2315 / CF5610) (Burkholderia cepacia (strain J2315)): tdh (B4EFZ7; by sequence model)
- Burkholderia cenocepacia (strain HI2424): tdh (A0B459; by sequence model)
- Burkholderia lata (strain ATCC 17760 / DSM 23089 / LMG 22485 / NCIMB 9086 / R18194 / 383): tdh (Q38ZS8; by sequence model)
- Burkholderia mallei (strain ATCC 23344): tdh (Q62EL5; by sequence model)
- Burkholderia mallei (strain NCTC 10229): tdh (A2RZW5; by sequence model)
- Burkholderia mallei (strain NCTC 10247): tdh (A3MAC8; by sequence model)
- Burkholderia mallei (strain SAVP1): tdh (A1UXP8; by sequence model)
- Burkholderia multivorans (strain ATCC 17616 / 249): tdh (A9AR24; by sequence model)
- Burkholderia orbicola (strain AU 1054): tdh (Q1BK24; by sequence model)
- Burkholderia orbicola (strain MC0-3): tdh (B1K269; by sequence model)
- Burkholderia pseudomallei (strain 1106a): tdh (A3P139; by sequence model)
- Burkholderia pseudomallei (strain 1710b): tdh (Q3JID4; by sequence model)
- Burkholderia pseudomallei (strain 668): tdh (A3NF91; by sequence model)
- Burkholderia pseudomallei (strain K96243): tdh (Q63PD9; by sequence model)
- Burkholderia thailandensis (strain ATCC 700388 / DSM 13276 / CCUG 48851 / CIP 106301 / E264): tdh (Q2T9E1; by sequence model)
- Burkholderia vietnamiensis (strain G4 / LMG 22486) (Burkholderia cepacia (strain R1808)): tdh (A4JKG7; by sequence model)
- Caldanaerobacter subterraneus subsp. tengcongensis (strain DSM 15242 / JCM 11007 / NBRC 100824 / MB4) (Thermoanaerobacter tengcongensis): tdh (Q8R7K0; by sequence model)
- Chelativorans sp. (strain BNC1): tdh (Q11L77; by sequence model)
- Chromobacterium violaceum (strain ATCC 12472 / DSM 30191 / JCM 1249 / CCUG 213 / NBRC 12614 / NCIMB 9131 / NCTC 9757 / MK): tdh (Q7NXH5; by sequence model)
- Citrobacter koseri (strain ATCC BAA-895 / CDC 4225-83 / SGSC4696): tdh (A8ARK6; by sequence model)
- Colwellia psychrerythraea (strain 34H / ATCC BAA-681) (Vibrio psychroerythus): tdh (Q48AM4; by sequence model)
- Coxiella burnetii (strain CbuG_Q212) (Coxiella burnetii (strain Q212)): tdh (B6J2S1; by sequence model)
- Coxiella burnetii (strain Dugway 5J108-111): tdh (A9KET6; by sequence model)
- Coxiella burnetii (strain RSA 331 / Henzerling II): tdh (A9NA21; by sequence model)
- Coxiella burnetii (strain RSA 493 / Nine Mile phase I): tdh (Q83F39; by sequence model)
- Cronobacter sakazakii (strain ATCC BAA-894) (Enterobacter sakazakii): tdh (A7MID0; by sequence model)
- Cutibacterium acnes (strain DSM 16379 / KPA171202) (Propionibacterium acnes): tdh (Q6AAR3; by sequence model)
- Deinococcus deserti (strain DSM 17065 / CIP 109153 / LMG 22923 / VCD115): tdh (C1D195; by sequence model)
- Deinococcus radiodurans (strain ATCC 13939 / DSM 20539 / JCM 16871 / CCUG 27074 / LMG 4051 / NBRC 15346 / NCIMB 9279 / VKM B-1422 / R1): tdh (Q9RTU4; by sequence model)
- Edwardsiella ictaluri (strain 93-146): tdh (C5BB99; by sequence model)
- Enterobacter sp. (strain 638): tdh (A4W529; by sequence model)
- Escherichia coli (strain 55989 / EAEC): tdh (B7L742; by sequence model)
- Escherichia coli (strain ATCC 8739 / DSM 1576 / NBRC 3972 / NCIMB 8545 / WDCM 00012 / Crooks): tdh (B1IZH4; by sequence model)
- Escherichia coli (strain K12 / DH10B): tdh (B1X950; by sequence model)
- Escherichia coli (strain K12 / MC4100 / BW2952): tdh (C4ZXK8; by sequence model)
- Escherichia coli (strain SE11): tdh (B6I3J6; by sequence model)
- Escherichia coli (strain SMS-3-5 / SECEC): tdh (B1LK55; by sequence model)
- Escherichia coli (strain UTI89 / UPEC): tdh (Q1R4X4; by sequence model)
- Escherichia coli O127:H6 (strain E2348/69 / EPEC): tdh (B7ULH2; by sequence model)
- Escherichia coli O139:H28 (strain E24377A / ETEC): tdh (A7ZTH0; by sequence model)
- Escherichia coli O157:H7: tdh (Q8XEJ1; by sequence model)
- Escherichia coli O157:H7 (strain EC4115 / EHEC): tdh (B5YWB7; by sequence model)
- Escherichia coli O17:K52:H18 (strain UMN026 / ExPEC): tdh (B7NES3; by sequence model)
- Escherichia coli O1:K1 / APEC: tdh (A1AHF3; by sequence model)
- Escherichia coli O45:K1 (strain S88 / ExPEC): tdh (B7MFI0; by sequence model)
- Escherichia coli O6:H1 (strain CFT073 / ATCC 700928 / UPEC): tdh (Q8FCA2; by sequence model)
- Escherichia coli O6:K15:H31 (strain 536 / UPEC): tdh (Q0TBJ0; by sequence model)
- Escherichia coli O7:K1 (strain IAI39 / ExPEC): tdh (B7NPC5; by sequence model)
- Escherichia coli O8 (strain IAI1): tdh (B7M4A3; by sequence model)
- Escherichia coli O81 (strain ED1a): tdh (B7N1S0; by sequence model)
- Escherichia coli O9:H4 (strain HS): tdh (A8A681; by sequence model)
- Escherichia fergusonii (strain ATCC 35469 / DSM 13698 / CCUG 18766 / IAM 14443 / JCM 21226 / LMG 7866 / NBRC 102419 / NCTC 12128 / CDC 0568-73): tdh (B7LVH6; by sequence model)
- Francisella philomiragia subsp. philomiragia (strain ATCC 25017 / CCUG 19701 / FSC 153 / O#319-036): tdh (B0TYR8; by sequence model)
- Francisella tularensis subsp. holarctica (strain FTNF002-00 / FTA): tdh (A7NDM9; by sequence model)
- Francisella tularensis subsp. holarctica (strain LVS): tdh (Q2A282; by sequence model)
- Francisella tularensis subsp. holarctica (strain OSU18): tdh (Q0BKV5; by sequence model)
- Francisella tularensis subsp. mediasiatica (strain FSC147): tdh (B2SDJ2; by sequence model)
- Francisella tularensis subsp. novicida (strain ATCC 15482 / CCUG 33449 / U112): tdh (A0Q5K3; by sequence model)
- Francisella tularensis subsp. tularensis (strain FSC 198): tdh (Q14IB6; by sequence model)
- Francisella tularensis subsp. tularensis (strain SCHU S4 / Schu 4): tdh (Q5NGW4; by sequence model)
- Francisella tularensis subsp. tularensis (strain WY96-3418): tdh (A4IZ92; by sequence model)
- Idiomarina loihiensis (strain ATCC BAA-735 / DSM 15497 / L2-TR): tdh (Q5QUN8; by sequence model)
- Klebsiella pneumoniae subsp. pneumoniae (strain ATCC 700721 / MGH 78578): tdh (A6TFL2; by sequence model)
- Klebsiella variicola (strain 342) (Klebsiella pneumoniae): tdh (B5XTI4; by sequence model)
- Legionella pneumophila (strain Corby): tdh (A5IGK7; by sequence model)
- Legionella pneumophila (strain Lens): tdh (Q5WYJ7; by sequence model)
- Legionella pneumophila (strain Paris): tdh (Q5X748; by sequence model)
- Legionella pneumophila subsp. pneumophila (strain Philadelphia 1 / ATCC 33152 / DSM 7513): tdh (Q5ZXM9; by sequence model)
- Marinomonas sp. (strain MWYL1): tdh (A6W1W3; by sequence model)
- Mesorhizobium japonicum (strain LMG 29417 / CECT 9101 / MAFF 303099) (Mesorhizobium loti (strain MAFF 303099)): tdh (Q983J7; by sequence model)
- Paraburkholderia phymatum (strain DSM 17167 / CIP 108236 / LMG 21445 / STM815) (Burkholderia phymatum): tdh (B2JPU0; by sequence model)
- Paraburkholderia phytofirmans (strain DSM 17436 / LMG 22146 / PsJN) (Burkholderia phytofirmans): tdh (B2T7X5; by sequence model)
- Paraburkholderia xenovorans (strain LB400): tdh (Q13SG2; by sequence model)
- Pectobacterium atrosepticum (strain SCRI 1043 / ATCC BAA-672) (Erwinia carotovora subsp. atroseptica): tdh (Q6DAT5; by sequence model)
- Pectobacterium carotovorum subsp. carotovorum (strain PC1): tdh (C6DIA7; by sequence model)
- Photobacterium profundum (strain SS9): tdh (Q6LRD9; by sequence model)
- Photorhabdus laumondii subsp. laumondii (strain DSM 15139 / CIP 105565 / TT01) (Photorhabdus luminescens subsp. laumondii): tdh (Q7MY48; by sequence model)
- Proteus mirabilis (strain HI4320): tdh (B4F134; by sequence model)
- Protochlamydia amoebophila (strain UWE25): tdh (Q6MD15; by sequence model)
- Pseudoalteromonas atlantica (strain T6c / ATCC BAA-1087): tdh (Q15ZU4; by sequence model)
- Pseudoalteromonas translucida (strain TAC 125): tdh (Q3IHW0; by sequence model)
- Psychromonas ingrahamii (strain DSM 17664 / CCUG 51855 / 37): tdh (A1SVW5; by sequence model)
- Pyrococcus abyssi (strain GE5 / Orsay): tdh (Q9UYX0; by sequence model)
- Rhizobium etli (strain ATCC 51251 / DSM 11541 / JCM 21823 / NBRC 15573 / CFN 42): tdh (Q2K618; by sequence model)
- Rhizobium etli (strain CIAT 652): tdh (B3PUI4; by sequence model)
- Rhizobium johnstonii (strain DSM 114642 / LMG 32736 / 3841) (Rhizobium leguminosarum bv. viciae): tdh (Q1MDT5; by sequence model)
- Rhizobium leguminosarum bv. trifolii (strain WSM2304): tdh (B5ZXE7; by sequence model)
- Rhizobium meliloti (strain 1021) (Ensifer meliloti) (Sinorhizobium meliloti): tdh (Q52998; by sequence model)
- Rhizobium rhizogenes (strain K84 / ATCC BAA-868) (Agrobacterium radiobacter): tdh (B9J738; by sequence model)
- Ruegeria pomeroyi (strain ATCC 700808 / DSM 15171 / DSS-3) (Silicibacter pomeroyi): tdh (Q5LN53; by similarity)
- Saccharopolyspora erythraea (strain ATCC 11635 / DSM 40517 / JCM 4748 / NBRC 13426 / NCIMB 8594 / NRRL 2338): tdh (A4FND4; by sequence model)
- Salmonella agona (strain SL483): tdh (B5EXC3; by sequence model)
- Salmonella arizonae (strain ATCC BAA-731 / CDC346-86 / RSK2980): tdh (A9MKQ8; by sequence model)
- Salmonella choleraesuis (strain SC-B67): tdh (Q57IC5; by sequence model)
- Salmonella dublin (strain CT_02021853): tdh (B5FLI6; by sequence model)
- Salmonella enteritidis PT4 (strain P125109): tdh (B5R5E1; by sequence model)
- Salmonella gallinarum (strain 287/91 / NCTC 13346): tdh (B5RGH0; by sequence model)
- Salmonella heidelberg (strain SL476): tdh (B4T9A1; by sequence model)
- Salmonella newport (strain SL254): tdh (B4SXB9; by sequence model)
- Salmonella paratyphi A (strain AKU_12601): tdh (B5BHZ1; by sequence model)
- Salmonella paratyphi A (strain ATCC 9150 / SARB42): tdh (Q5PC07; by sequence model)
- Salmonella paratyphi B (strain ATCC BAA-1250 / SPB7): tdh (A9MVL0; by sequence model)
- Salmonella paratyphi C (strain RKS4594): tdh (C0Q1V0; by sequence model)
- Salmonella schwarzengrund (strain CVM19633): tdh (B4TZV9; by sequence model)
- Salmonella typhi: tdh (Q8Z2F4; by sequence model)
- Salmonella typhimurium (strain LT2 / SGSC1412 / ATCC 700720): tdh (Q8ZL52; by sequence model)
- Serratia proteamaculans (strain 568): tdh (A8GLC6; by sequence model)
- Shewanella amazonensis (strain ATCC BAA-1098 / SB2B): tdh (A1S1Q3; by sequence model)
- Shewanella baltica (strain OS155 / ATCC BAA-1091): tdh (A3CYN0; by sequence model)
- Shewanella baltica (strain OS185): tdh (A6WUG6; by sequence model)
- Shewanella baltica (strain OS195): tdh (A9KWY0; by sequence model)
- Shewanella baltica (strain OS223): tdh (B8EDS6; by sequence model)
- Shewanella frigidimarina (strain NCIMB 400): tdh (Q07W50; by sequence model)
- Shewanella halifaxensis (strain HAW-EB4): tdh (B0TNM4; by sequence model)
- Shewanella loihica (strain ATCC BAA-1088 / PV-4): tdh (A3QJC8; by sequence model)
- Shewanella oneidensis (strain ATCC 700550 / JCM 31522 / CIP 106686 / LMG 19005 / NCIMB 14063 / MR-1): tdh (Q8E8J1; by sequence model)
- Shewanella pealeana (strain ATCC 700345 / ANG-SQ1): tdh (A8GYP8; by sequence model)
- Shewanella putrefaciens (strain CN-32 / ATCC BAA-453): tdh (A4YCC5; by sequence model)
- Shewanella sediminis (strain HAW-EB3): tdh (A8FPE0; by sequence model)
- Shewanella sp. (strain ANA-3): tdh (A0L2Q3; by sequence model)
- Shewanella sp. (strain MR-4): tdh (Q0HDA3; by sequence model)
- Shewanella sp. (strain MR-7): tdh (Q0HPI5; by sequence model)
- Shewanella sp. (strain W3-18-1): tdh (A1RE07; by sequence model)
- Shewanella woodyi (strain ATCC 51908 / MS32): tdh (B1KL24; by sequence model)
- Shigella boydii serotype 18 (strain CDC 3083-94 / BS512): tdh (B2U5D5; by sequence model)
- Shigella boydii serotype 4 (strain Sb227): tdh (Q31V06; by sequence model)
- Shigella dysenteriae serotype 1 (strain Sd197): tdh (Q329N8; by sequence model)
- Shigella flexneri: tdh (P59409; by sequence model)
- Shigella flexneri serotype 5b (strain 8401): tdh (Q0SYE5; by sequence model)
- Shigella sonnei (strain Ss046): tdh (Q3YVY1; by sequence model)
- Sinorhizobium fredii (strain NBRC 101917 / NGR234): tdh (C3MFH1; by sequence model)
- Sinorhizobium medicae (strain WSM419) (Ensifer medicae): tdh (A6UBM6; by sequence model)
- Solibacter usitatus (strain Ellin6076): tdh (Q02BT1; by sequence model)
- Stenotrophomonas maltophilia (strain K279a): tdh (B2FQN4; by sequence model)
- Streptomyces avermitilis (strain ATCC 31267 / DSM 46492 / JCM 5070 / NBRC 14893 / NCIMB 12804 / NRRL 8165 / MA-4680): tdh (Q82MN2; by sequence model)
- Streptomyces coelicolor (strain ATCC BAA-471 / A3(2) / M145): tdh (Q9L233; by sequence model)
- Streptomyces griseus subsp. griseus (strain JCM 4626 / CBS 651.72 / NBRC 13350 / KCC S-0626 / ISP 5235): tdh (B1VWE7; by sequence model)
- Symbiobacterium thermophilum (strain DSM 24528 / JCM 14929 / IAM 14863 / T): tdh (Q67N85; by sequence model)
- Thermococcus onnurineus (strain NA1): tdh (B6YTJ5; by sequence model)
- Thermus thermophilus (strain ATCC 27634 / DSM 579 / HB8): tdh (Q5SKS4; by sequence model)
- Thermus thermophilus (strain ATCC BAA-163 / DSM 7039 / HB27): tdh (Q72L62; by sequence model)
- Vibrio atlanticus (strain LGP32) (Vibrio splendidus (strain Mel32)): tdh (B7VR52; by sequence model)
- Vibrio cholerae serotype O1 (strain ATCC 39315 / El Tor Inaba N16961): tdh (Q9KL62; by sequence model)
- Vibrio cholerae serotype O1 (strain ATCC 39541 / Classical Ogawa 395 / O395): tdh (A5F0N6; by sequence model)
- Vibrio cholerae serotype O1 (strain M66-2): tdh (C3LWF0; by sequence model)
- Vibrio parahaemolyticus serotype O3:K6 (strain RIMD 2210633): tdh (P59410; by sequence model)
- Vibrio vulnificus (strain CMCP6): tdh (Q8D442; by sequence model)
- Vibrio vulnificus (strain YJ016): tdh (Q7MFL5; by sequence model)
- Xanthomonas campestris pv. campestris (strain 8004): tdh (Q4URI9; by sequence model)
- Xanthomonas campestris pv. campestris (strain ATCC 33913 / DSM 3586 / NCPPB 528 / LMG 568 / P 25): tdh (O34268; by sequence model)
- Xanthomonas campestris pv. campestris (strain B100): tdh (B0RU31; by sequence model)
- Xanthomonas citri pv. citri (strain 306): tdh (Q8PNN2; by sequence model)
- Xanthomonas euvesicatoria pv. vesicatoria (strain 85-10) (Xanthomonas campestris pv. vesicatoria): tdh (Q3BWT0; by sequence model)
- Xanthomonas oryzae pv. oryzae (strain KACC10331 / KXO85): tdh (Q5GWI3; by sequence model)
- Xanthomonas oryzae pv. oryzae (strain MAFF 311018): tdh (Q2NZP2; by sequence model)
- Yersinia enterocolitica serotype O:8 / biotype 1B (strain NCTC 13174 / 8081): tdh (A1JHX8; by sequence model)
- Yersinia pestis: tdh (Q8ZJN2; by sequence model)
- Yersinia pestis (strain Pestoides F): tdh (A4TSC6; by sequence model)
- Yersinia pestis bv. Antiqua (strain Angola): tdh (A9R685; by sequence model)
- Yersinia pestis bv. Antiqua (strain Antiqua): tdh (Q1C278; by sequence model)
- Yersinia pestis bv. Antiqua (strain Nepal516): tdh (Q1CD13; by sequence model)
- Yersinia pseudotuberculosis serotype I (strain IP32953): tdh (Q66GC5; by sequence model)
- Yersinia pseudotuberculosis serotype IB (strain PB1/+): tdh (B2JYP4; by sequence model)
- Yersinia pseudotuberculosis serotype O:1b (strain IP 31758): tdh (A7FCU5; by sequence model)
- Yersinia pseudotuberculosis serotype O:3 (strain YPIII): tdh (B1JQW2; by sequence model)

Literature: PMID:15902509, PMID:16817900, PMID:16233775, PMID:18765916, PMID:6780553, PMID:19307254, PMID:2007567

Enzyme classification: EC 1.1.1.103, L-threonine 3-dehydrogenase
Gene Ontology function: GO:0008743 L-threonine 3-dehydrogenase activity
Cross-references: EcoCyc THREODEHYD-RXN; MetaCyc THREODEHYD-RXN; KEGG R01465
Comment: RHEA:13161 part of RHEA:33239.
Rhea entry RHEA:13161.
